Reaction: 3-Hydroxy-OPC4-CoA + NAD+ <=> 3-Oxo-OPC4-CoA + NADH + H+
KEGG reaction R07898

Equation
3-Hydroxy-OPC4-CoA + NAD+ <=> 3-Oxo-OPC4-CoA + NADH + H+

Compounds
* NAD+ (C00003, C21H28N7O14P2)
* NADH (C00004, C21H29N7O14P2)
* H+ (C00080, H)
* 3-Hydroxy-OPC4-CoA (C16337, C35H56N7O19P3S)
* 3-Oxo-OPC4-CoA (C16338, C35H54N7O19P3S)

Substrate-product pairs
* NAD+ / NADH (RC00001)
* 3-Hydroxy-OPC4-CoA / 3-Oxo-OPC4-CoA (RC00029)

Pathways
* alpha-Linolenic acid metabolism (map00592)
* Metabolic pathways (map01100)
* Biosynthesis of secondary metabolites (map01110)

Modules
* Jasmonic acid biosynthesis (M00113)

Enzymes
* long-chain-3-hydroxyacyl-CoA dehydrogenase (EC 1.1.1.211)
* 3-hydroxyacyl-CoA dehydrogenase (EC 1.1.1.35)

Orthologs
* enoyl-CoA hydratase/3-hydroxyacyl-CoA dehydrogenase (MFP2, K10527): Arabidopsis MFP2, AIM1
